MNXR121051: protein deglycase

Reaction: (R)-lactate + H(+) + a [protein]-L-lysine = N(6)-(1-hydroxy-2-oxopropyl)-L-lysine residue + H2O
Mass and charge balanced.
EC numbers: 3.5.1.124 (protein deglycase)

The same reaction in each source database:
- MetaCyc RXN-17632: an N6-(1-hydroxy-2-oxopropyl)-[protein]-L-lysine + H2O => a [protein]-L-lysine + (R)-lactate
